# Parkinson Disease, Secondary Vascular
Organism: Homo sapiens
Source: DisGeNet, disease

Members (9):
1. ABCB1, ATP13A2, CNR2, GDNF, NOS2, PON1, RGS2, SHH, TFAM